MNXR148617: protein-L-lysine:oxygen 6-oxidoreductase (deaminating)

Reaction: H(+) + Protein lysine + O2 + H2O = NH4(+) + [Protein]-(S)-2-amino-6-oxohexanoate + H2O2
Mass and charge balanced.
Compounds:
- H(+) (MNXM1; mnx:PROTON), H, charge 1, SMILES [H+]
- Protein lysine (MNXM729229; keggC:C02188), C7H13N3O2*2, charge 0, SMILES [*]NC(=O)[C@H](CCCCN)NC([*])=O
- O2 (MNXM735438; chebi:15379), O2, charge 0, SMILES O=O
- H2O (WATER; mnx:WATER), H2O, charge 0, SMILES [H]O[H]
- NH4(+) (MNXM729302; chebi:28938), H4N, charge 1, SMILES [H][N+]([H])([H])[H]
- [Protein]-(S)-2-amino-6-oxohexanoate (MNXM730446; keggC:C03531), C7H10N2O3*2, charge 0, SMILES [*]NC(=O)[C@H](CCCC=O)NC([*])=O
- H2O2 (MNXM732620; chebi:16240), H2O2, charge 0, SMILES [H]OO[H]
EC numbers: 1.4.3.13 (protein-lysine 6-oxidase)

The same reaction in each source database:
- KEGG R04239 (protein-L-lysine:oxygen 6-oxidoreductase (deaminating)): Protein lysine + H2O + Oxygen <=> [Protein]-(S)-2-amino-6-oxohexanoate + Ammonia + Hydrogen peroxide
